Organism: Homo sapiens

Regulation collected from pathway and interaction resources:
- FOXP3 (Forkhead box protein P3) regulates transcription of [this gene product] [HTRIdb; PMID 20554955]

Intercellular roles and location: intracellular

Target: DHTKD1
Identifier: Q96HY7
Protein name: 2-oxoadipate dehydrogenase complex component E1